Reaction: (R)-4'-Phosphopantothenoyl-L-cysteine <-> CO2 + 4'-Phosphopantetheine (SABIO-RK)

Bos taurus: phosphopantothenoylcysteine decarboxylase (EC 4.1.1.36), PPCDC (Q58DB8). Source: Pantothenoylcysteine-4` -phosphate decarboxylase from horse liver (PMID 4459135).
  - (R)-4'-Phosphopantothenoyl-L-cysteine => 4'-Phosphopantetheine + CO2; tissue skeletal muscle; specific enz. activity 2.167e-11 mol s^-1 g^-1, concentration((R)-4'-Phosphopantothenoyl-L-cysteine) 0.002 M
  - (R)-4'-Phosphopantothenoyl-L-cysteine => CO2 + 4'-Phosphopantetheine; tissue heart; specific enz. activity 4.5e-11 mol s^-1 g^-1, concentration((R)-4'-Phosphopantothenoyl-L-cysteine) 0.002 M
  - (R)-4'-Phosphopantothenoyl-L-cysteine => CO2 + 4'-Phosphopantetheine; tissue kidney; concentration((R)-4'-Phosphopantothenoyl-L-cysteine) 0.002 M, specific enz. activity 1.1e-10 mol s^-1 g^-1
  - (R)-4'-Phosphopantothenoyl-L-cysteine => CO2 + 4'-Phosphopantetheine; tissue liver; concentration((R)-4'-Phosphopantothenoyl-L-cysteine) 0.002 M, specific enz. activity 1.267e-10 mol s^-1 g^-1
Equus caballus: phosphopantothenoylcysteine decarboxylase (EC 4.1.1.36). Source: Pantothenoylcysteine-4` -phosphate decarboxylase from horse liver (PMID 4459135).
  - (R)-4'-Phosphopantothenoyl-L-cysteine => 4'-Phosphopantetheine + CO2; tissue liver; rate law Michaelis-Menten; pH 8, 37 °C; specific enz. activity 8.367e-10 mol s^-1 g^-1, Km((R)-4'-Phosphopantothenoyl-L-cysteine) 0.00143 M, Vmax 1.483e-06 mol s^-1 g^-1
  - (R)-4'-Phosphopantothenoyl-L-cysteine => 4'-Phosphopantetheine + CO2; tissue kidney
  - (R)-4'-Phosphopantothenoyl-L-cysteine => 4'-Phosphopantetheine + CO2; tissue heart
  - (R)-4'-Phosphopantothenoyl-L-cysteine => 4'-Phosphopantetheine + CO2; tissue skeletal muscle
Escherichia coli: phosphopantothenoylcysteine decarboxylase (EC 4.1.1.36), coaBC (P0ABQ0). Source: Phosphopantothenoylcysteine synthetase from Escherichia coli. Identification and characterization of the last unidentified coenzyme A biosynthetic enzyme in bacteria (PMID 11278255).
  - (R)-4'-Phosphopantothenoyl-L-cysteine => CO2 + 4'-Phosphopantetheine; activated by Mg2+; cofactor Riboflavin-5-phosphate; recombinant; pH 7.6, 22 °C; kcat 0.8333 s^-1, concentration(unknown compound) 0.03 mg/ml, Km((R)-4'-Phosphopantothenoyl-L-cysteine) 0.00078 M, concentration(Mg2+) 0.002 M, concentration((R)-4'-Phosphopantothenoyl-L-cysteine) 0 to 0.003 M
Escherichia coli: phosphopantothenoylcysteine decarboxylase (EC 4.1.1.36), coaBC (P0ABQ0). Source: Purification and properties of Escherichia coli 4'-phosphopantothenoylcysteine decarboxylase: presence of covalently bound pyruvate (PMID 3307915).
  - (R)-4'-Phosphopantothenoyl-L-cysteine => CO2 + 4'-Phosphopantetheine; 25 °C; Vmax 1e-05 mol s^-1 g^-1, Km((R)-4'-Phosphopantothenoyl-L-cysteine) 0.0009 M
Homo sapiens: phosphopantothenoylcysteine decarboxylase (EC 4.1.1.36).
  - (R)-4'-Phosphopantothenoyl-L-cysteine => 4'-Phosphopantetheine + CO2; recombinant; pH 8, 37 °C; concentration(unknown compound) 6e-08 M, concentration(4'-Phospho-N-(1-mercaptomethyl-cyclopropyl)-pantothenamide) 0.0005 to 0.006 M, kinact 0.0025 ± 0.0001667 s^-1, Ki(4'-Phospho-N-(1-mercaptomethyl-cyclopropyl)-pantothenamide) 0.00258 ± 0.00013 M
Homo sapiens: phosphopantothenoylcysteine decarboxylase (EC 4.1.1.36), PPCDC (Q96CD2). Source: Mechanistic studies on phosphopantothenoylcysteine decarboxylase: trapping of an enethiolate intermediate with a mechanism-based inactivating agent (PMID 15581364).
  - (R)-4'-Phosphopantothenoyl-L-cysteine => CO2 + 4'-Phosphopantetheine; rate law Michaelis-Menten; recombinant; pH 7.6, 37 °C; concentration(unknown compound) 6e-08 M, concentration((R)-4'-Phosphopantothenoyl-L-cysteine) 0.0005 M, Km((R)-4'-Phosphopantothenoyl-L-cysteine) 0.0001185 ± 1.71e-05 M, kcat 2.9 ± 0.1 s^-1
Oryctolagus cuniculus: phosphopantothenoylcysteine decarboxylase (EC 4.1.1.36). Source: Pantothenoylcysteine-4` -phosphate decarboxylase from horse liver (PMID 4459135).
  - (R)-4'-Phosphopantothenoyl-L-cysteine => 4'-Phosphopantetheine + CO2; tissue liver
  - (R)-4'-Phosphopantothenoyl-L-cysteine => CO2 + 4'-Phosphopantetheine; tissue kidney
Rattus norvegicus: phosphopantothenoylcysteine decarboxylase (EC 4.1.1.36). Source: Investigations on pantothenic acid and its related compounds. X. Biochemical studies. 5. Purification and substrate specificity of phosphopantothenoylcysteine decarboxylase from rat liver (PMID 6061681).
  - (R)-4'-Phosphopantothenoyl-L-cysteine => CO2 + 4'-Phosphopantetheine; tissue liver; rate law Michaelis-Menten; pH 8, 37 °C; Km((R)-4'-Phosphopantothenoyl-L-cysteine) 0.000133 to 0.00015 M, concentration((R)-4'-Phosphopantothenoyl-L-cysteine) 0 to 0.0004 M, Vmax 5e-07 mol s^-1 g^-1
  - (R)-4'-Phosphopantothenoyl-L-cysteine => 4'-Phosphopantetheine + CO2; tissue liver; rate law Competitive product inhibition; pH 8, 37 °C; Ki(4'-Phosphopantetheine) 0.00043 M, concentration((R)-4'-Phosphopantothenoyl-L-cysteine) 8e-05 to 0.0004 M, Km((R)-4'-Phosphopantothenoyl-L-cysteine) 0.000133 to 0.00015 M, Vmax 5e-07 mol s^-1 g^-1
  - (R)-4'-Phosphopantothenoyl-L-cysteine => CO2 + 4'-Phosphopantetheine; tissue liver; inhibited by Pyridoxal phosphate; IC50(Pyridoxal phosphate) 0.001 M, Vmax 5e-07 mol s^-1 g^-1, concentration((R)-4'-Phosphopantothenoyl-L-cysteine) 0.00016 M
Sus scrofa: phosphopantothenoylcysteine decarboxylase (EC 4.1.1.36). Source: Pantothenoylcysteine-4` -phosphate decarboxylase from horse liver (PMID 4459135).
  - (R)-4'-Phosphopantothenoyl-L-cysteine => 4'-Phosphopantetheine + CO2; tissue liver; concentration((R)-4'-Phosphopantothenoyl-L-cysteine) 0.002 M, specific enz. activity 1.6e-10 mol s^-1 g^-1
  - (R)-4'-Phosphopantothenoyl-L-cysteine => 4'-Phosphopantetheine + CO2; tissue kidney; concentration((R)-4'-Phosphopantothenoyl-L-cysteine) 0.002 M, specific enz. activity 1.55e-10 mol s^-1 g^-1
  - (R)-4'-Phosphopantothenoyl-L-cysteine => 4'-Phosphopantetheine + CO2; tissue skeletal muscle; specific enz. activity 6.167e-11 mol s^-1 g^-1, concentration((R)-4'-Phosphopantothenoyl-L-cysteine) 0.002 M
  - (R)-4'-Phosphopantothenoyl-L-cysteine => 4'-Phosphopantetheine + CO2; tissue heart; specific enz. activity 1.167e-10 mol s^-1 g^-1, concentration((R)-4'-Phosphopantothenoyl-L-cysteine) 0.002 M